Text mining of the figure suggests these Homo sapiens genes: MST1, AJUBA, LATS1
Text mining of the figure suggests these Mus musculus genes: Mst1, Ajuba, Lats1

Caption: The Hippo signaling pathway in mammalian cells. Only regulators that have been implicated in drug resistance are shown. MST1/2, SAV1, LATS1/2, MOB1, YAP and TAZ compromise the core kinase cascade of the Hippo signaling pathway in mammalian cells. Activated MST1/2-SAV1 complex phosphorylates and activates LATS1/2-MOB1 complex, then the latter phosphorylates YAP/TAZ, leading to their cytoplasmic retention and ubiquitination-mediated degradation in proteasome. The activity of this kinase cascade is regulated by a variety of molecules at multiple levels. KIBRA, hEx and Merlin are upstream regulators that promote the activity of the kinase cascade. The activity of Merlin is regulated by MYPT1-PP1δ phosphatase, which dephosphorylates Merlin and activates it. RASSF family members (for example, RASSF1A and RASSF6) interact with MST1/2 and modulate its kinase activity. In contrast, Ajuba acts as a negative regulator through inhibiting the kinase activity of LATS1/2 and YAP/TAZ phosphorylation.
Paper: The Hippo Signaling Pathway in Drug Resistance in Cancer. Renya Zeng, et al. Cancers (Basel). 2021 Jan;13(2):318. PMC7830227, F1
Pathway figure: Hippo signaling pathway in mammalian cells
